# (GlcNAc)3 (Man)4 (Asn)1
KEGG glycan G00951

[Properties]
- Mass: 1258.2 (Asn)
- Composition: (GlcNAc)3 (Man)4 (Asn)1

[Cross-references]
- CCSD
- :
- 7004
- 13573
- 43560
- 46715
- 7001
- GlyTouCan:
- G53168IY
- JCGGDB:
- JCGG-STR029774
